Ubiquitin E3 ligase (Vhl, Tceb1, Tceb2, Cul5, Rbx1)
Rattus norvegicus, CORUM

Ubiquitin E3 ligases covalently attach ubiquitin to a lysine residue on target proteins. The ubiquitin ligase is referred to as an E3 and operates in conjunction with an E1 ubiquitin-activating enzyme and an E2 ubiquitin-conjugating enzyme. Polyubiquitination marks proteins for degradation by the proteasome.

Synonyms: VHL-Elongin BC-Cul5-Rbx1 complex
Functions: protein ubiquitination; ubiquitin-dependent protein catabolic process
Purification: coimmunoprecipitation
Reference: PMID 11384984

Subunits (5):
- Cul5 (cullin 5): Cullin-5
- Elob (elongin B): Transcription elongation factor B polypeptide 2
- Eloc (elongin C): Transcription elongation factor B polypeptide 1
- Rbx1 (ring-box 1): Protein Rbx1
- Vhl (von Hippel-Lindau tumor suppressor): Von Hippel-Lindau disease tumor suppressor
